# ABC_TRANSPORTERS_P-GLYCOPROTEIN-2

Organism: Arabidopsis thaliana
Source: PlantGSEA

ABC transporters ,P-glycoprotein-2

Genes (26):
ABCB1, ABCB11, ABCB12, ABCB13, ABCB14, ABCB15, ABCB16, ABCB18, ABCB19, ABCB2, ABCB20, ABCB21, ABCB23, ABCB24, ABCB25, ABCB26, ABCB27, ABCB28, ABCB29, ABCB3, ABCB4, ABCB5, ABCB6, ABCB7, ABCB9,
PGP10

Collection: other
